Curated chemical-gene interactions, Comparative Toxicogenomics Database
Organism: Danio rerio

Interactions in context:
- the compound binds to and results in increased activity of ESR2A protein (PMID 33049310)

Compound: mesityl oxide (MeSH C008374)
